Cdc20:Phospho-APC/C (Cdc20:Phospho-APC/C [cytosol])
Signalling relations curated in SPIKE. Organism: Homo sapiens.
Generated from Reactome Cdc20_Phospho_APC_C__cytosol_1

- Complex with members: Phosphorylated APC/C, CDC20
- Member of: Cdc20:phospho-APC/C:Cyclin B:Cdc2 complex (complex)